Reaction: Propanoyl-CoA + Choloyl-CoA <-> Coenzyme A + 3alpha,7alpha,12alpha-Trihydroxy-5beta-24-oxocholestanoyl-CoA (SABIO-RK)

Rattus norvegicus: acetyl-CoA C-acyltransferase (EC 2.3.1.16), Scp2 (P11915). Source: Substrate specificities of 3-oxoacyl-CoA thiolase A and sterol carrier protein 2/3-oxoacyl-CoA thiolase purified from normal rat liver peroxisomes. Sterol carrier protein 2/3-oxoacyl-CoA thiolase is involved in the metabolism of 2-methyl-branched fatty acids and bile acid intermediates (PMID 9325339).
  3alpha,7alpha,12alpha-Trihydroxy-5beta-24-oxocholestanoyl-CoA + Coenzyme A => Choloyl-CoA + Propanoyl-CoA; tissue liver; rate law Substrate inhibition; pH 8, 25 °C; concentration(Coenzyme A) 6e-05 M, Vmax 0.00016 katal g^-1, concentration(3alpha,7alpha,12alpha-Trihydroxy-5beta-24-oxocholestanoyl-CoA) 0 to 2e-05 M, Km(3alpha,7alpha,12alpha-Trihydroxy-5beta-24-oxocholestanoyl-CoA) 2.8e-06 M
  Coenzyme A + 3alpha,7alpha,12alpha-Trihydroxy-5beta-24-oxocholestanoyl-CoA => Propanoyl-CoA + Choloyl-CoA; tissue liver; rate law Michaelis-Menten; pH 8, 25 °C; Km(Coenzyme A) 1.8e-05 M, concentration(3alpha,7alpha,12alpha-Trihydroxy-5beta-24-oxocholestanoyl-CoA) 1e-05 M, concentration(Coenzyme A) 1e-05 to 6e-05 M